sweroside
Mus musculus, Comparative Toxicogenomics Database, MeSH C049412

Sweroside results in decreased expression of protein:
- Dct, Tyr, Tyrp1 (PMID 26051519)

Interactions in context:
- 2-(4-morpholinyl)-8-phenyl-4H-1-benzopyran-4-one inhibits the reaction [sweroside results in increased expression of MITF protein] (PMID 26051519)
- U 0126 inhibits the reaction [sweroside results in increased expression of MITF protein] (PMID 26051519)

Effects on cell and tissue processes:
- 2-(4-morpholinyl)-8-phenyl-4H-1-benzopyran-4-one inhibits the reaction [sweroside results in increased positive regulation of ERK1 and ERK2 cascade], in Melanocytes, Cells, Cultured (PMID 26051519)
- sweroside results in increased positive regulation of ERK1 and ERK2 cascade, in Melanocytes, Cells, Cultured (PMID 26051519)
- U 0126 inhibits the reaction [sweroside results in increased positive regulation of ERK1 and ERK2 cascade], in Melanocytes, Cells, Cultured (PMID 26051519)
- sweroside results in decreased positive regulation of melanin biosynthetic process, in Melanocytes, Cells, Cultured (PMID 26051519)
- 2-(4-morpholinyl)-8-phenyl-4H-1-benzopyran-4-one inhibits the reaction [sweroside results in increased positive regulation of protein kinase B signaling], in Melanocytes, Cells, Cultured (PMID 26051519)
- sweroside results in increased positive regulation of protein kinase B signaling, in Melanocytes, Cells, Cultured (PMID 26051519)
- U 0126 inhibits the reaction [sweroside results in increased positive regulation of protein kinase B signaling], in Melanocytes, Cells, Cultured (PMID 26051519)
